Organism: Pseudomonas aeruginosa PAO1
Location: Unknown
General function: pyoverdine biosynthetic process, pyoverdine biosynthetic process, pyoverdine biosynthetic process
Specific function: thiolester hydrolase activity

Protein: conserved hypothetical protein (PA2412)